Compound: Triasulfuron
KEGG compound C10961

Properties:
- Formula: C14H16ClN5O5S
- Exact mass: 401.0561
- Mol weight: 401.8253

Classification:
- Pesticides > Pesticides > Herbicides > Sulfonylurea herbicides

Cross-references:
- CAS: 82097-50-5
- PubChem: 13144
- ChEBI: 9673
- NIKKAJI: J407.003H
